Regulator: HRT3
Species: Saccharomyces cerevisiae S288C
Database: Saccharomyces Genome Database
Regulator gene: YLR097C, SCF ubiquitin ligase complex subunit HRT3

Repressed targets (1):
- NCE103 (YNL036W), carbonate dehydratase NCE103
